L-lyxonate hydro-lyase
KEGG reaction R12761

## Equation
L-Lyxonate <=> 2-Dehydro-3-deoxy-L-arabinonate + H2O

## Compounds
  H2O (C00001, H2O)
  2-Dehydro-3-deoxy-L-arabinonate (C00684, C5H8O5)
  L-Lyxonate (C05412, C5H10O6)

## Pathways
  Ascorbate and aldarate metabolism (map00053)
  Metabolic pathways (map01100)

## Enzymes
  L-lyxonate dehydratase (EC 4.2.1.176)

## Orthologs
  L-lyxonate dehydratase (lxyD, K25260)

## Cross-references
  RHEA: 62439
